MNXR171890: reaction in the MetaNetX namespace

Reaction: GDP (MNXM1103285) + H(+) (MNXM1) + methyl 8-{[beta-D-galactosyl-(1->3)-[alpha-L-fucosyl-(1->4)]-N-acetyl-beta-D-glucosaminyl]oxy}nonanoate (MNXM748182) = GDP-beta-L-fucose (MNXM1364176) + methyl 8-{[beta-D-galactosyl-(1->3)-N-acetyl-beta-D-glucosamyl]oxy}nonanoate (MNXM748181)
Mass and charge balanced.

The same reaction in each source database:
- Rhea 62848: methyl 8-{[beta-D-galactosyl-(1->3)-N-acetyl-beta-D-glucosamyl]oxy}nonanoate + GDP-beta-L-fucose = methyl 8-{[beta-D-galactosyl-(1->3)-[alpha-L-fucosyl-(1->4)]-N-acetyl-beta-D-glucosaminyl]oxy}nonanoate + GDP + H(+)
